Causal activity model. Organism: Homo sapiens.

1. neurohypophyseal hormone activity, enabled by OXT [PMID 15931222]
   input: OXTR [PMID 35241813]
   occurs in: extracellular region [GO_REF:0000024]
   part of: social behavior [PMID 15931222]
   directly positively regulates (+) step 2 (OXTR oxytocin receptor activity) [PMID 15931222]

2. oxytocin receptor activity, enabled by OXTR [PMID 35851571]
   input: GNAO1 [PMID 35851571]
   occurs in: plasma membrane [PMID 22069312]
   part of: adenylate cyclase-inhibiting G protein-coupled receptor signaling pathway (part of social behavior) [PMID 35851571]
   directly positively regulates (+) step 3 (GNAO1 G protein activity) [PMID 35851571]

3. G protein activity, enabled by GNAO1 [GO_REF:0000024]
   occurs in: cytoplasmic side of plasma membrane [PMID 33408414]
   part of: adenylate cyclase-inhibiting G protein-coupled receptor signaling pathway [PMID 33408414]
   directly negatively regulates (-) step 4 (ADCY6 adenylate cyclase activity)

4. adenylate cyclase activity, enabled by ADCY6 [PMID 17916776, PMID 23842570]
   output: 3',5'-cyclic AMP [PMID 17916776, PMID 23842570]
   part of: adenylate cyclase-inhibiting serotonin receptor signaling pathway [GO_REF:0000024]

Gene products: ADCY6, GNAO1, OXT, OXTR

Model: Oxytocin (OXT) binding to its receptor OXTR regulates social behavior via G-alpha-o (inhibitory), inhibiting adenylate cyclase (Human).